ovatodiolide
Homo sapiens, Comparative Toxicogenomics Database, MeSH C432447

Ovatodiolide results in decreased expression of protein:
- CDC25C, CDK1, CDK2, GPX1, NANOG (PMID 39276908)
- POU5F1, SOX2, YAP1 (PMID 29698666)
- MTDH, PROM1 (PMID 39053793)
- MMP9 (PMID 22033475)

Ovatodiolide results in increased expression of protein:
- BAX, H2AX (PMID 39276908)
- NFKBIA (PMID 39053793)
- SQSTM1 (PMID 38000454)

Ovatodiolide results in decreased phosphorylation of protein:
- MAPK8, MAPK9 (PMID 22033475)
- MTOR (PMID 38000454)
- RELA (PMID 39276908)

Ovatodiolide results in decreased expression of mRNA:
- IL6, MTDH (PMID 39053793)
- MMP9 (PMID 22033475)

Ovatodiolide results in increased cleavage of protein:
- CASP3, PARP1 (PMID 38000454)

Ovatodiolide results in increased phosphorylation of protein:
- CHEK1, CHEK2 (PMID 39276908)

Ovatodiolide results in increased lipidation of protein:
- MAP1LC3B (PMID 38000454)

Ovatodiolide results in decreased activity of protein:
- MMP9 (PMID 22033475)

Ovatodiolide affects the localization of protein:
- RELA (PMID 22033475)

Ovatodiolide results in increased expression of mRNA:
- SQSTM1 (PMID 38000454)

Interactions in context:
- [ovatodiolide co-treated with Imatinib Mesylate] results in increased cleavage of CASP3 protein (PMID 38000454)
- ovatodiolide promotes the reaction [Imatinib Mesylate results in increased cleavage of CASP3 protein] (PMID 38000454)
- SQSTM1 protein affects the reaction [ovatodiolide results in increased cleavage of CASP3 protein] (PMID 38000454)
- Acetylcysteine inhibits the reaction [ovatodiolide results in decreased expression of CDK1 protein] (PMID 39276908)
- Acetylcysteine inhibits the reaction [ovatodiolide results in decreased expression of CDK2 protein] (PMID 39276908)
- MAP1LC3B protein affects the reaction [ovatodiolide promotes the reaction [SQSTM1 protein binds to KEAP1 protein]] (PMID 38000454)
- ovatodiolide promotes the reaction [SQSTM1 protein binds to KEAP1 protein] (PMID 38000454)
- 3-methyladenine inhibits the reaction [ovatodiolide results in increased lipidation of MAP1LC3B protein] (PMID 38000454)
- Acetylcysteine inhibits the reaction [ovatodiolide results in increased lipidation of MAP1LC3B protein] (PMID 38000454)
- bafilomycin A1 promotes the reaction [ovatodiolide results in increased lipidation of MAP1LC3B protein] (PMID 38000454)
- Chloroquine inhibits the reaction [ovatodiolide results in increased lipidation of MAP1LC3B protein] (PMID 38000454)
- MAP1LC3B protein affects the reaction [ovatodiolide results in increased cleavage of PARP1 protein] (PMID 38000454)
- MAP1LC3B protein affects the reaction [ovatodiolide results in increased expression of NFE2L2 protein] (PMID 38000454)
- MAP1LC3B protein affects the reaction [ovatodiolide results in increased expression of SQSTM1 protein] (PMID 38000454)
- pyrazolanthrone promotes the reaction [ovatodiolide results in decreased activity of MMP9 protein] (PMID 22033475)
- SB 203580 promotes the reaction [ovatodiolide results in decreased activity of MMP9 protein] (PMID 22033475)
- Wortmannin promotes the reaction [ovatodiolide results in decreased activity of MMP9 protein] (PMID 22033475)
- Acetylcysteine inhibits the reaction [ovatodiolide results in decreased expression of NANOG protein] (PMID 39276908)
- ovatodiolide results in increased expression of and affects the localization of NFE2L2 protein (PMID 38000454)
- SQSTM1 protein affects the reaction [ovatodiolide affects the localization of NFE2L2 protein] (PMID 38000454)
- ovatodiolide results in decreased phosphorylation of and results in increased expression of NFKBIA protein (PMID 22033475)
- 3-methyladenine inhibits the reaction [ovatodiolide results in increased cleavage of PARP1 protein] (PMID 38000454)
- Imatinib Mesylate promotes the reaction [ovatodiolide results in increased cleavage of PARP1 protein] (PMID 38000454)
- ovatodiolide promotes the reaction [Imatinib Mesylate results in increased cleavage of PARP1 protein] (PMID 38000454)
- [Sirolimus co-treated with ovatodiolide] results in increased cleavage of PARP1 protein (PMID 38000454)
- Sirolimus promotes the reaction [ovatodiolide results in increased cleavage of PARP1 protein] (PMID 38000454)
- SQSTM1 protein affects the reaction [ovatodiolide results in increased cleavage of PARP1 protein] (PMID 38000454)
- Trehalose promotes the reaction [ovatodiolide results in increased cleavage of PARP1 protein] (PMID 38000454)
- Acetylcysteine inhibits the reaction [ovatodiolide results in decreased expression of POU5F1 protein] (PMID 39276908)
- Acetylcysteine inhibits the reaction [ovatodiolide results in decreased phosphorylation of RELA protein] (PMID 39276908)
- ovatodiolide results in decreased expression of and results in decreased stability of SP1 protein (PMID 39053793)
- 3-methyladenine promotes the reaction [ovatodiolide results in increased expression of SQSTM1 protein] (PMID 38000454)
- Acetylcysteine inhibits the reaction [ovatodiolide results in increased expression of SQSTM1 protein] (PMID 38000454)
- Chloroquine promotes the reaction [ovatodiolide results in increased expression of SQSTM1 protein] (PMID 38000454)
- Sirolimus inhibits the reaction [ovatodiolide results in increased expression of SQSTM1 protein] (PMID 38000454)
- Trehalose inhibits the reaction [ovatodiolide results in increased expression of SQSTM1 protein] (PMID 38000454)
- ovatodiolide results in decreased expression of and results in decreased phosphorylation of STAT3 protein (PMID 39053793)

Effects on cell and tissue processes:
- 3-methyladenine inhibits the reaction [ovatodiolide results in increased apoptotic process], in K562 Cells (PMID 38000454)
- Acetylcysteine inhibits the reaction [ovatodiolide results in increased apoptotic process], in K562 Cells (PMID 38000454)
- Chloroquine inhibits the reaction [ovatodiolide results in increased apoptotic process], in K562 Cells (PMID 38000454)
- Imatinib Mesylate promotes the reaction [ovatodiolide results in increased apoptotic process], in K562 Cells (PMID 38000454)
- Imatinib Mesylate promotes the reaction [ovatodiolide results in increased apoptotic process], in Basophils, Cell Line, Tumor (PMID 38000454)
- MAP1LC3B protein affects the reaction [ovatodiolide results in increased apoptotic process], in K562 Cells (PMID 38000454)
- ovatodiolide results in increased apoptotic process, in K562 Cells (PMID 38000454)
- ovatodiolide results in increased apoptotic process, in Basophils, Cell Line, Tumor (PMID 38000454)
- ovatodiolide results in increased apoptotic process, in Endometrium, Cell Line, Tumor (PMID 39276908)
- Sirolimus promotes the reaction [ovatodiolide results in increased apoptotic process], in K562 Cells (PMID 38000454)
- SQSTM1 protein affects the reaction [ovatodiolide results in increased apoptotic process], in K562 Cells (PMID 38000454)
- Trehalose promotes the reaction [ovatodiolide results in increased apoptotic process], in K562 Cells (PMID 38000454)
- ovatodiolide results in increased autophagosome organization, in K562 Cells (PMID 38000454)
- ovatodiolide results in decreased cell aggregation, in Liver, Hepatocytes, Cell Line, Tumor, Side-Population Cells (PMID 29698666)
- ovatodiolide results in decreased cell population proliferation, in K562 Cells (PMID 38000454)
- ovatodiolide results in decreased cell population proliferation, in Endometrium, Cell Line, Tumor (PMID 39276908)
- ovatodiolide results in decreased cell population proliferation, in Hep G2 Cells (PMID 39053793)
- [Sorafenib co-treated with ovatodiolide] results in decreased cell population proliferation, in Hep G2 Cells (PMID 39053793)
- [Sorafenib co-treated with ovatodiolide] results in decreased cell population proliferation, in Hepatocytes, Cell Line, Tumor (PMID 39053793)
- Acetylcysteine inhibits the reaction [ovatodiolide results in decreased cellular metabolic process], in Endometrium, Cell Line, Tumor (PMID 39276908)
- MTDH protein affects the reaction [ovatodiolide results in decreased cellular metabolic process], in Hepatocytes, Cell Line, Tumor (PMID 39053793)
- ovatodiolide analog results in decreased cellular metabolic process, in Hep G2 Cells (PMID 39053793)
- ovatodiolide analog results in decreased cellular metabolic process, in Hepatocytes, Cell Line, Tumor (PMID 39053793)
- ovatodiolide results in decreased cellular metabolic process, in Endometrium, Cell Line, Tumor (PMID 39276908)
- ovatodiolide results in decreased cellular metabolic process, in Hep G2 Cells (PMID 39053793)
- ovatodiolide results in decreased cellular metabolic process, in Hepatocytes, Cell Line, Tumor (PMID 39053793)
- z-Val-Ala-Asp(Ome)-fluoromethylketone promotes the reaction [ovatodiolide results in decreased cellular metabolic process], in Endometrium, Cell Line, Tumor (PMID 39276908)
- Acetylcysteine inhibits the reaction [[ovatodiolide results in increased detection of oxidative stress] which results in increased abundance of Reactive Oxygen Species], in K562 Cells, Intracellular Space (PMID 38000454)
- ovatodiolide results in increased detection of oxidative stress, in K562 Cells (PMID 38000454)
- ovatodiolide results in increased detection of oxidative stress, in Basophils, Cell Line, Tumor (PMID 38000454)
- [ovatodiolide results in increased detection of oxidative stress] which results in increased abundance of 5-(6'-triphenylphosphoniumhexyl)-5,6-dihydro-6-phenyl-3,8-phenanthridinediammine, in K562 Cells, Mitochondria (PMID 38000454)
- [ovatodiolide results in increased detection of oxidative stress] which results in increased abundance of 5-(6'-triphenylphosphoniumhexyl)-5,6-dihydro-6-phenyl-3,8-phenanthridinediammine, in Basophils, Cell Line, Tumor, Mitochondria (PMID 38000454)
- [ovatodiolide results in increased detection of oxidative stress] which results in increased abundance of Reactive Oxygen Species, in K562 Cells, Intracellular Space (PMID 38000454)
- [ovatodiolide results in increased detection of oxidative stress] which results in increased abundance of Reactive Oxygen Species, in Basophils, Cell Line, Tumor, Intracellular Space (PMID 38000454)
- ovatodiolide results in increased DNA catabolic process, endonucleolytic, in Endometrium, Cell Line, Tumor (PMID 39276908)
- [ovatodiolide results in increased DNA catabolic process, endonucleolytic] which results in increased expression of H2AX protein, in Endometrium, Cell Line, Tumor (PMID 39276908)
- [ovatodiolide affects mitotic cell cycle process] which results in increased G2/M transition of mitotic cell cycle, in Endometrium, Cell Line, Tumor (PMID 39276908)
- ovatodiolide affects mitotic cell cycle process, in Endometrium, Cell Line, Tumor (PMID 39276908)
- [ovatodiolide affects mitotic cell cycle process] which results in decreased mitotic G1 phase, in Endometrium, Cell Line, Tumor (PMID 39276908)
- [ovatodiolide affects mitotic cell cycle process] which results in decreased mitotic S phase, in Endometrium, Cell Line, Tumor (PMID 39276908)
- ovatodiolide affects protein import into nucleus, in Hepatocytes, Cell Line, Tumor (PMID 39053793)
- [ovatodiolide affects protein import into nucleus] which results in decreased import of RELA protein, in Hepatocytes, Cell Line, Tumor (PMID 39053793)
- ovatodiolide affects reactive oxygen species metabolic process, in Endometrium, Cell Line, Tumor, Intracellular Space (PMID 39276908)
- [ovatodiolide affects reactive oxygen species metabolic process] which results in increased abundance of Reactive Oxygen Species, in Endometrium, Cell Line, Tumor, Intracellular Space (PMID 39276908)
- ovatodiolide results in increased response to antineoplastic agent, in Liver, Hepatocytes, Cell Line, Tumor (PMID 29698666)
- [ovatodiolide results in increased response to antineoplastic agent] which results in increased susceptibility to Sorafenib, in Liver, Hepatocytes, Cell Line, Tumor (PMID 29698666)
- MTDH protein affects the reaction [ovatodiolide results in decreased wound healing, spreading of cells], in Hep G2 Cells (PMID 39053793)
- ovatodiolide results in decreased wound healing, spreading of cells, in Hep G2 Cells (PMID 39053793)
- ovatodiolide results in decreased wound healing, spreading of cells, in Hepatocytes, Cell Line, Tumor (PMID 39053793)
- SP1 protein affects the reaction [ovatodiolide results in decreased wound healing, spreading of cells], in Hep G2 Cells (PMID 39053793)
